Relations of Homo sapiens N-hexacosanoylsphinganine in HumanCyc, through Pathway Commons
These relations were computed from reaction records, so a cited paper may support only one of the underlying steps.

N-hexacosanoylsphinganine is produced from hexacosanoyl-CoA(4-); sphinganine(1+).